Candidate Homo sapiens genes, from OCR of the figure and alias matching: FGF23, DMP1, PHEX, TCIRG1, MEPE
Candidate Mus musculus genes, from OCR of the figure and alias matching: Fgf23, Dmp1, Phex, Tcirg1, Mepe

Caption: Competitive displacement of DMP1 by ASARM peptide modulates PHEX–DMP1-mediated FGF23 expression (see central osteoblast in green). Specifically, DMP1 and PHEX interact and signal a down regulation of FGF23 as discussed in the text. ASARM disrupts this binding (PHEX + DMP1), resulting in an up-regulation of FGF23 signaling as discussed in . This in turn leads to major changes in bone mineralization, bone turnover, vitamin D metabolism with hypophosphatemia. Recent evidence indicates that this also impacts fat energy metabolism pathways as depicted in the scheme and discussed in the text. Profound changes in fat mass, weight, glucose metabolism, insulin sensitivity, leptin levels, serotonin levels, sympathetic tone, aldosterone levels, vascularization, and sympathetic tone, occur in mice with defects in PHEX, DMP1, FGF23, MEPE, and ASARM expression. ,,,–,,,,– Index: SNS, sympathetic nervous system; Adrβ2, Osteoblast β2 adrenergic receptors (responsive to epinephrine/norepinephrine); Gla-OCN, γ-carboxylated osteocalcin (inactive form); Unc-OCN, γ-de-carboxylated osteocalcin (active form); Esp, Gene for OST-PTP (tyrosine phosphatase) that phosphorylates and inactivates the insulin receptor. This directly/indirectly results in reduced active osteocalcin (reduced γ-decarboxylation); Tcirg1, Osteoclast proton (H+) pump. Increases resorption lacuna acidity (acidic ASARM-peptides likely contribute) and thereby increases active osteocalcin (Unc-OCN) by acidic γ-decarboxylation; ASARM, Acidic Serine Aspartate Rich MEPE associated peptide or motif.
Paper: Regulation of Bone–Renal Mineral and Energy Metabolism: The PHEX, FGF23, DMP1, MEPE ASARM Pathway. Peter S. N. Rowe. Crit Rev Eukaryot Gene Expr. ;22(1):61-86. PMC3362997, F10
Pathway figure: Competitive displacement of DMP1 by ASARM peptide modulates PHEX–DMP1-mediated FGF23 expression (see central osteoblast in green)
